Progesterone
Macaca fascicularis, Comparative Toxicogenomics Database, MeSH D011374

Effects on cell and tissue processes:
- [Ketoconazole affects steroid biosynthetic process] which results in decreased abundance of Progesterone, in Blood (PMID 31474739)
- [Metyrapone affects steroid biosynthetic process] which results in increased abundance of Progesterone, in Blood (PMID 31474739)
